Tandospirone (INN)
KEGG drug D08561

[Properties]
Formula: C21H29N5O2
Exact mass: 383.2321
Mol weight: 383.49

[Efficacy]
Antianxiety, Tranquilizer, Serotonin 5-HT1A receptor agonist

[Targets]
HTR1A

[Pathways of the targets]
Neuroactive ligand-receptor interaction (hsa04080)
Serotonergic synapse (hsa04726)

[Interactions]
Drug interaction

[Class]
Neuropsychiatric agent
DG01483  5-HT1A-receptor agonist

[Classification]
Drug groups > Neuropsychiatric agent > DG01483  5-HT1A-receptor agonist > DG01306  Tandospirone
Target-based classification of drugs > G Protein-coupled receptors > Rhodopsin family > Serotonin > HTR1A

[Comment]
Busupirone derivative
Chemical structure group: DG01306
Product (DG01306): D01992<JP>

[Cross-references]
CAS: 87760-53-0
PubChem: 96025246
ChEBI: 145673
LigandBox: D08561
